Caption: After binding to its receptor (1), speract stimulates a membrane guanylyl cyclase (GC), which elevates cGMP (2) that activates tetrameric cGMP-regulated K+ channels (tetraKCNG), causing a membrane potential (Em) hyperpolarization (4) due to K+ efflux (3). This Em change may activate a Na+/H+ exchanger (sNHE) (5a), remove inactivation from voltage-activated Ca2+ channels (CaV), enhance hyperpolarization-activated and cyclic nucleotide-gated channels (HCN), and facilitate Ca2+ extrusion (5d) by K+-dependent Na+/Ca2+ exchangers (NCKX). sNHE activation increases pHi (5a). HCN opening causes Na+ influx (5c) and contributes to depolarize Em activating CaVs, which increase [Ca2+]i (6) and enhance asymmetric flagellar bending allowing sperm to turn. Possibly, the rise of [Ca2+]i also opens Ca2+-regulated K+ channels (CaKC) and Ca2+-regulated Cl channels (CaCC), which then contribute to again hyperpolarize Em (7), removing inactivation from CaV channels and opening HCN channels. During this period sperm swim in a straighter trajectory whose regulation is ill defined but critical for chemotaxis. This succession of events occurs cyclically, generating orchestrated transient [Ca2+]i increases (6) that produce a sequence of turns until one or more of the second messengers in the pathway are downregulated. The pHi (5a) and cAMP increases (5b) stimulate an undetermined Ca2+ influx pathway that contributes to the sustained [Ca2+]i increase (6), and possibly to the depolarization that accompanies the speract response. It is now worth exploring if CatSper participates in this process. Inset: A sperm drifting circular swimming trajectory in a chemoattractant gradient (orange shadow surrounding the egg) is stimulated periodically due to changes in the rate of chemoattractant capture. When swimming towards the egg in an ascending gradient, the onset of [Ca2+]i fluctuations is suppressed until the cell detects an ascending to descending gradient inversion. After a ∼200 ms delay, the spermatozoon undergoes a transient [Ca2+]i increase just before reaching the gradient minima (yellow circles). The rate of change in [Ca2+]i (d[Ca2+]i/dt) controls sperm trajectory. As a result, sperm turn (yellow) when they are swimming away from the egg and swim in a straighter trajectory (blue) while coming closer to the chemoattractant source (i. e., the egg jelly).
Paper: Intracellular pH in Sperm Physiology. Takuya Nishigaki, et al. Biochem Biophys Res Commun. ;450(3):1149-1158. PMC4146485, F2
Pathway figure: Intracellular pH in Sperm Physiology
